Ankrah2021 - Genome scale metabolic model of Drosophila gut microbe Lactobacillus brevis (BioModels MODEL2002040005): Methionine metabolism
Organism: Levilactobacillus brevis
5 reactions and 5 genes.

reaction | equation | compartment | EC | gene rule | PMID
METSOXR1: L-methionine-S-oxide reductase | L-Methionine Sulfoxide + Reduced thioredoxin -> H2O + L-Methionine + Oxidized thioredoxin | cytoplasm | 1.8.4.11 | LbDm2_0157 or LbDm2_0157 or LbDm2_0157 | -
METAT: Methionine adenosyltransferase | ATP + H2O + L-Methionine -> S-Adenosyl-L-methionine + Phosphate + Diphosphate | cytoplasm | 2.5.1.6 | LbDm2_1266 or LbDm2_1266 | -
METTA | 2-Oxoglutarate + H+ + L-Methionine <-> 4-Methylthio-2-oxobutanoate + L-Glutamate | cytoplasm | - | non-geneassociatedreaction | -
AHCYSNS: S-adenosylhomocysteine nucleosidase | S-Adenosyl-L-homocysteine + H2O -> Adenine + S-Ribosyl-L-homocysteine | cytoplasm | 3.2.2.9 | LbDm2_2580 | -
RHCCE: S-ribosylhomocysteine cleavage enzyme | S-Ribosyl-L-homocysteine -> 4,5-dihydroxy-2,3-pentanedione + L-Homocysteine | cytoplasm | 4.4.1.21 | LbDm2_0988 | -

Genes: LbDm2_0157, LbDm2_1266, LbDm2_2580, LbDm2_0988, non-geneassociatedreaction